# Nxph1
Organism: Rattus norvegicus
Protein name: Neurexophilin-1

Receptors in cell-cell communication lists:
1. Nrxn1 (Neurexin-1): listed by ConnectomeDB2025; PMID 31566781, 8699246, 9856994
2. Nrxn2 (Neurexin-2): listed by ConnectomeDB2025; PMID 31566781, 9856994
3. Nrxn3 (Neurexin-3): listed by ConnectomeDB2025; inferred from the human pair; PMID 31566781, 9856994